Regulon: YtrA regulon
Species: Bacillus licheniformis DSM 13
Database: RegPrecise 3
Biological process: Ramoplanin resistance
Effector: Ramoplanin
Regulator family: GntR/Others
Regulator locus tag: BLi03185
Regulog: YtrA - Bacillales
Regulator type: Transcription factor
Regulation mode: repressor
Size: 5 genes in 1 operons
Method: comparative genomics reconstruction; positions are relative to the first gene's start codon

Regulated operons:
- ytrA-ytrB-ytrC-ytrE-ytrF. Site: TGTACTACATCGAGTAATACA at -223 (score 6.4). Genes: ytrA (BLi03185): Transcriptional regulator, GntR family; ytrB (BLi03184): ABC-type multidrug transport system, ATPase component; ytrC (BLi03183): ABC-type multidrug transport system, permease component; ytrE (BLi03182): ABC transporter, ATP-binding protein; ytrF (BLi03181): ABC transporter, permease protein.
